Curated chemical-gene interactions, Comparative Toxicogenomics Database (part 7 of 7)
Organism: Homo sapiens

- ATP7A protein promotes the reaction [the compound results in increased positive regulation of reactive oxygen species biosynthetic process], in Jurkat Cells (PMID 29058724)
- Emulsions promotes the reaction [Quercetin inhibits the reaction [the compound results in increased positive regulation of reactive oxygen species biosynthetic process]], in Lymphocytes (PMID 32527420)
- GHRL protein inhibits the reaction [the compound results in increased positive regulation of reactive oxygen species biosynthetic process], in A549 Cells (PMID 31381934)
- Mn(III) 5,10,15,20-tetrakis(N-methylpyridinium-2-yl)porphyrin inhibits the reaction [the compound results in increased positive regulation of reactive oxygen species biosynthetic process], in A549 Cells (PMID 30185695)
- [the compound co-treated with Maneb] results in increased positive regulation of reactive oxygen species biosynthetic process, in Mesenchymal Stem Cells, Neurons (PMID 34897981)
- the compound results in increased positive regulation of reactive oxygen species biosynthetic process, in Neuroepithelial Cells, Cell Line, Tumor (PMID 25693864)
- the compound results in increased positive regulation of reactive oxygen species biosynthetic process, in Neural Stem Cells, Cell Line, Tumor (PMID 26686574)
- the compound results in increased positive regulation of reactive oxygen species biosynthetic process, in Synovial Membrane, Fibroblasts, Cells, Cultured (PMID 24609059)
- the compound results in increased positive regulation of reactive oxygen species biosynthetic process, in Lung, Cell Line, Tumor (PMID 26597533)
- the compound results in increased positive regulation of reactive oxygen species biosynthetic process, in A549 Cells (PMID 28474156, 29058724, 30185695)
- the compound results in increased positive regulation of reactive oxygen species biosynthetic process, in Jurkat Cells (PMID 29058724)
- the compound results in increased positive regulation of reactive oxygen species biosynthetic process, in Lymphocytes (PMID 32527420)
- the compound results in increased positive regulation of reactive oxygen species biosynthetic process, in Mesenchymal Stem Cells, Neurons (PMID 34897981)
- [the compound results in increased positive regulation of reactive oxygen species biosynthetic process] which results in increased abundance of Hydrogen Peroxide, in Neural Stem Cells, Cell Line, Tumor (PMID 26686574)
- [the compound results in increased positive regulation of reactive oxygen species biosynthetic process] which results in increased abundance of Superoxides, in Neural Stem Cells, Cell Line, Tumor, Submitochondrial Particles (PMID 26686574)
- [the compound results in increased positive regulation of reactive oxygen species biosynthetic process] which results in increased chemical synthesis of Hydrogen Peroxide, in Jurkat Cells (PMID 29058724)
- [the compound results in increased positive regulation of reactive oxygen species biosynthetic process] which results in increased chemical synthesis of Hydrogen Peroxide, in A549 Cells (PMID 29058724)
- Plant Extracts inhibits the reaction [[the compound co-treated with Maneb] results in increased positive regulation of reactive oxygen species biosynthetic process], in Mesenchymal Stem Cells, Neurons (PMID 34897981)
- Plant Preparations inhibits the reaction [the compound results in increased positive regulation of reactive oxygen species biosynthetic process], in Lung, Cell Line, Tumor (PMID 26597533)
- POR protein promotes the reaction [the compound results in increased positive regulation of reactive oxygen species biosynthetic process], in Jurkat Cells (PMID 29058724)
- POR protein promotes the reaction [the compound results in increased positive regulation of reactive oxygen species biosynthetic process], in A549 Cells (PMID 29058724)
- pyrazolanthrone inhibits the reaction [the compound results in increased positive regulation of reactive oxygen species biosynthetic process], in A549 Cells (PMID 28474156)
- Quercetin inhibits the reaction [the compound results in increased positive regulation of reactive oxygen species biosynthetic process], in Lymphocytes (PMID 32527420)
- salvin inhibits the reaction [the compound results in increased positive regulation of reactive oxygen species biosynthetic process], in Neural Stem Cells, Cell Line, Tumor (PMID 26686574)
- salvin inhibits the reaction [[the compound results in increased positive regulation of reactive oxygen species biosynthetic process] which results in increased abundance of Hydrogen Peroxide], in Neural Stem Cells, Cell Line, Tumor (PMID 26686574)
- salvin inhibits the reaction [[the compound results in increased positive regulation of reactive oxygen species biosynthetic process] which results in increased abundance of Superoxides], in Neural Stem Cells, Cell Line, Tumor, Submitochondrial Particles (PMID 26686574)
- SLC45A4 protein promotes the reaction [the compound results in increased positive regulation of reactive oxygen species biosynthetic process], in Jurkat Cells (PMID 29058724)
- the compound results in increased positive regulation of release of cytochrome c from mitochondria, in Neural Stem Cells, Cell Line, Tumor (PMID 26686574)
- salvin inhibits the reaction [the compound results in increased positive regulation of release of cytochrome c from mitochondria], in Neural Stem Cells, Cell Line, Tumor (PMID 26686574)
- the compound results in increased positive regulation of superoxide anion generation, in Prostate, Cell Line, Tumor (PMID 26468117)
- the compound results in increased positive regulation of superoxide anion generation, in Keratinocytes, Cell Line (PMID 31385236)
- the compound results in decreased positive regulation of superoxide dismutase activity, in Neural Stem Cells, Cell Line (PMID 26649146)
- [[Pesticides results in increased abundance of the compound] which results in increased positive regulation of thyroid hormone generation] which results in increased abundance of Triiodothyronine, in Serum (PMID 31362416)
- [[Pesticides results in increased abundance of the compound] which results in increased positive regulation of thyroid hormone generation] which results in increased secretion of TSHB protein, in Serum (PMID 31362416)
- 1-(5-Isoquinolinesulfonyl)-2-Methylpiperazine inhibits the reaction [the compound results in increased protein kinase C activity], in Lung, Cell Line (PMID 7662713)
- CAT protein inhibits the reaction [the compound results in increased protein kinase C activity], in Lung, Cell Line (PMID 7662713)
- the compound results in increased protein kinase C activity, in Lung, Cell Line (PMID 7662713)
- 1,3-dihydroxy-4,4,5,5-tetramethyl-2-(4-carboxyphenyl)tetrahydroimidazole inhibits the reaction [the compound results in increased protein modification process], in Neurons, Cell Line, Tumor (PMID 19526292)
- 7-nitroindazole inhibits the reaction [the compound results in increased protein modification process], in Neurons, Cell Line, Tumor (PMID 19526292)
- the compound results in increased protein modification process, in Neurons, Cell Line, Tumor (PMID 19526292)
- the compound results in increased protein oxidation, in Neural Stem Cells, Cell Line, Tumor, Submitochondrial Particles (PMID 26686574)
- the compound results in increased protein oxidation, in Neural Stem Cells, Cell Line, Tumor (PMID 26409479)
- the compound results in increased protein oxidation, in Prostate, Cell Line, Tumor (PMID 26468117)
- the compound results in increased protein oxidation, in Foreskin, Fibroblasts, Cell Line (PMID 30243747)
- Plant Extracts inhibits the reaction [the compound results in increased protein oxidation], in Foreskin, Fibroblasts, Cell Line (PMID 30243747)
- salvin inhibits the reaction [the compound results in increased protein oxidation], in Neural Stem Cells, Cell Line, Tumor, Submitochondrial Particles (PMID 26686574)
- 1-(5-Isoquinolinesulfonyl)-2-Methylpiperazine inhibits the reaction [the compound results in increased protein phosphorylation], in Lung, Cell Line (PMID 7662713)
- CAT protein inhibits the reaction [the compound results in increased protein phosphorylation], in Lung, Cell Line (PMID 7662713)
- the compound results in increased protein phosphorylation, in Lung, Cell Line (PMID 7662713)
- tempol inhibits the reaction [the compound results in increased protein phosphorylation], in Lung, Cell Line (PMID 7662713)
- the compound inhibits the reaction [benzyloxycarbonylleucyl-leucyl-leucine aldehyde results in increased protein ubiquitination], in Neural Stem Cells, Cell Line, Tumor (PMID 26409479)
- the compound results in decreased proton motive force-driven mitochondrial ATP synthesis, in Neural Stem Cells, Cell Line, Tumor, Mitochondria (PMID 26686574)
- salvin inhibits the reaction [the compound results in decreased proton motive force-driven mitochondrial ATP synthesis], in Neural Stem Cells, Cell Line, Tumor, Mitochondria (PMID 26686574)
- Acetylcysteine inhibits the reaction [the compound results in increased reactive oxygen species biosynthetic process], in Bronchi, Epithelial Cells, Cell Line, Transformed (PMID 25177032)
- Acetylcysteine inhibits the reaction [the compound results in increased reactive oxygen species biosynthetic process], in Lung, Cell Line, Tumor (PMID 24141985)
- Acetylcysteine inhibits the reaction [the compound results in increased reactive oxygen species biosynthetic process], in Bronchi, Cell Line, Transformed (PMID 23649336)
- Curcumin inhibits the reaction [the compound results in increased reactive oxygen species biosynthetic process], in Neurons, Cell Line, Tumor (PMID 27793699)
- Ellagic Acid inhibits the reaction [the compound results in increased reactive oxygen species biosynthetic process], in Lung, Cell Line, Tumor (PMID 23546295)
- kaempferol inhibits the reaction [the compound results in increased reactive oxygen species biosynthetic process], in Bronchi, Epithelial Cells, Cell Line, Transformed (PMID 25177032)
- N-(2-(2-methoxy-6H-dipyrido(2,3-a-3,2-e)pyrrolizin-11-yl)ethyl)-2-furamide affects the reaction [the compound results in increased reactive oxygen species biosynthetic process], in Astrocytes, Cell Line, Tumor, Cytoplasm (PMID 22289031)
- N-(2-(2-methoxy-6H-dipyrido(2,3-a-3,2-e)pyrrolizin-11-yl)ethyl)-2-furamide inhibits the reaction [the compound results in increased reactive oxygen species biosynthetic process], in Astrocytes, Cell Line, Tumor, Cytoplasm (PMID 22289031)
- naringenin inhibits the reaction [the compound results in increased reactive oxygen species biosynthetic process], in Bronchi, Cell Line, Transformed (PMID 24561720)
- the compound results in increased reactive oxygen species biosynthetic process, in Bronchi, Epithelial Cells, Cell Line, Transformed (PMID 25177032)
- the compound results in increased reactive oxygen species biosynthetic process, in Bronchi, Cell Line, Transformed (PMID 23649336, 24561720)
- the compound results in increased reactive oxygen species biosynthetic process, in Lung, Cell Line, Tumor (PMID 23546295, 24141985)
- the compound results in increased reactive oxygen species biosynthetic process, in Astrocytes, Cell Line, Tumor, Cytoplasm (PMID 22289031)
- the compound results in increased reactive oxygen species biosynthetic process, in Foreskin, Fibroblasts, Cell Line (PMID 30243747)
- the compound results in increased reactive oxygen species biosynthetic process, in Neurons, Cell Line, Tumor (PMID 27793699)
- Plant Extracts inhibits the reaction [the compound results in increased reactive oxygen species biosynthetic process], in Lung, Cell Line, Tumor (PMID 24141985)
- Plant Extracts inhibits the reaction [the compound results in increased reactive oxygen species biosynthetic process], in Foreskin, Fibroblasts, Cell Line (PMID 30243747)
- Thioctic Acid inhibits the reaction [the compound results in increased reactive oxygen species biosynthetic process], in Bronchi, Cell Line, Transformed (PMID 23649336)
- WNT1 protein inhibits the reaction [the compound results in increased reactive oxygen species biosynthetic process], in Brain, Lateral Ventricles, Neural Stem Cells, Cells, Cultured (PMID 30171970)
- Acetylcysteine inhibits the reaction [[the compound affects reactive oxygen species metabolic process] which results in increased abundance of Reactive Oxygen Species], in A549 Cells (PMID 33592258)
- Ascorbic Acid inhibits the reaction [[the compound affects reactive oxygen species metabolic process] which results in increased abundance of Reactive Oxygen Species], in A549 Cells (PMID 33592258)
- aspirin eugenol ester inhibits the reaction [[the compound affects reactive oxygen species metabolic process] which results in increased abundance of Reactive Oxygen Species], in A549 Cells (PMID 33592258)
- CAT protein inhibits the reaction [the compound results in increased reactive oxygen species metabolic process], in Neuroglia, Cell Line, Tumor (PMID 24866057)
- HFE protein alternative form affects the reaction [[the compound affects reactive oxygen species metabolic process] which results in increased abundance of Reactive Oxygen Species], in Neurons, Cell Line, Tumor (PMID 32540480)
- HSPA1L protein inhibits the reaction [the compound results in increased reactive oxygen species metabolic process], in Dopaminergic Neurons (PMID 24887138)
- [Lithium Chloride results in increased abundance of Lithium] inhibits the reaction [[the compound affects reactive oxygen species metabolic process] which results in increased abundance of Reactive Oxygen Species], in Neurons, Cell Line, Tumor (PMID 26074776)
- MIR34A mRNA inhibits the reaction [[Lithium Chloride results in increased abundance of Lithium] inhibits the reaction [[the compound affects reactive oxygen species metabolic process] which results in increased abundance of Reactive Oxygen Species]], in Neurons, Cell Line, Tumor (PMID 26074776)
- mitoquinone inhibits the reaction [[the compound affects reactive oxygen species metabolic process] which results in increased abundance of Reactive Oxygen Species], in Kidney, Cell Line, Mitochondria (PMID 38237652)
- naringenin inhibits the reaction [[the compound affects reactive oxygen species metabolic process] which results in increased abundance of Reactive Oxygen Species], in Neurons, Cell Line, Tumor, Intracellular Space (PMID 34655599)
- NFE2L2 protein affects the reaction [[Lithium Chloride results in increased abundance of Lithium] inhibits the reaction [[the compound affects reactive oxygen species metabolic process] which results in increased abundance of Reactive Oxygen Species]], in Neurons, Cell Line, Tumor (PMID 26074776)
- oren gedoku to inhibits the reaction [[the compound affects reactive oxygen species metabolic process] which results in increased abundance of Reactive Oxygen Species], in Neurons, Cell Line, Tumor, Cytosol (PMID 33383311)
- the compound affects reactive oxygen species metabolic process, in Neurons, Cell Line, Tumor (PMID 26074776, 32540480)
- the compound affects reactive oxygen species metabolic process, in A549 Cells (PMID 30419666, 33592258)
- the compound affects reactive oxygen species metabolic process, in Cerebral Cortex, Neurons, Cells, Cultured (PMID 26447207)
- the compound affects reactive oxygen species metabolic process, in Neurons, Cell Line, Tumor, Cytosol (PMID 33383311)
- the compound affects reactive oxygen species metabolic process, in Neurons, Cell Line, Tumor, Intracellular Space (PMID 34655599)
- [the compound affects reactive oxygen species metabolic process] which results in decreased abundance of Reactive Oxygen Species, in Cerebral Cortex, Neurons, Cells, Cultured (PMID 26447207)
- [the compound affects reactive oxygen species metabolic process] which results in increased abundance of Reactive Oxygen Species, in Neurons, Cell Line, Tumor (PMID 26074776, 32540480)
- [the compound affects reactive oxygen species metabolic process] which results in increased abundance of Reactive Oxygen Species, in A549 Cells (PMID 30419666, 33592258)
- [the compound affects reactive oxygen species metabolic process] which results in increased abundance of Reactive Oxygen Species, in Neurons, Cell Line, Tumor, Cytosol (PMID 33383311)
- [the compound affects reactive oxygen species metabolic process] which results in increased abundance of Reactive Oxygen Species, in Neurons, Cell Line, Tumor, Intracellular Space (PMID 34655599)
- [the compound affects reactive oxygen species metabolic process] which results in increased abundance of Reactive Oxygen Species, in Kidney, Cell Line, Mitochondria (PMID 38237652)
- the compound results in increased reactive oxygen species metabolic process, in Embryonic Structures, Neurons, Cell Line, Transformed (PMID 24060684)
- the compound results in increased reactive oxygen species metabolic process, in Neuroglia, Cell Line, Tumor (PMID 24866057)
- the compound results in increased reactive oxygen species metabolic process, in Kidney Tubules, Proximal, Cell Line, Transformed (PMID 39059605)
- [the compound results in increased reactive oxygen species metabolic process] which results in increased abundance of Reactive Oxygen Species, in Kidney Tubules, Proximal, Cell Line, Transformed (PMID 39059605)
- Phloretin inhibits the reaction [SYT1 protein inhibits the reaction [[the compound results in increased reactive oxygen species metabolic process] which results in increased abundance of Reactive Oxygen Species]], in Kidney Tubules, Proximal, Cell Line, Transformed (PMID 39059605)
- PRDX6 protein inhibits the reaction [[the compound affects reactive oxygen species metabolic process] which results in decreased abundance of Reactive Oxygen Species], in Cerebral Cortex, Neurons, Cells, Cultured (PMID 26447207)
- PRDX6 protein inhibits the reaction [[the compound affects reactive oxygen species metabolic process] which results in increased abundance of Reactive Oxygen Species], in Hippocampus, Cell Line, Transformed (PMID 26447207)
- SYT1 protein inhibits the reaction [[the compound results in increased reactive oxygen species metabolic process] which results in increased abundance of Reactive Oxygen Species], in Kidney Tubules, Proximal, Cell Line, Transformed (PMID 39059605)
- THBS1 protein affects the reaction [[the compound affects reactive oxygen species metabolic process] which results in increased abundance of Reactive Oxygen Species], in A549 Cells (PMID 30419666)
- the compound affects regulation of cell population proliferation, in Keratinocytes, Cell Line (PMID 31385236)
- SNCA protein promotes the reaction [[Dopamine co-treated with the compound] affects regulation of membrane permeability], in Dopaminergic Neurons, Cell Line, Transformed (PMID 21735318)
- Ascorbic Acid inhibits the reaction [the compound affects regulation of mitochondrial membrane potential], in A549 Cells, Mitochondria (PMID 33592258)
- aspirin eugenol ester inhibits the reaction [the compound affects regulation of mitochondrial membrane potential], in A549 Cells, Mitochondria (PMID 33592258)
- BCL2 protein inhibits the reaction [the compound affects regulation of mitochondrial membrane potential], in Neurons, Cell Line, Tumor (PMID 18056701)
- benzyloxycarbonyl-valyl-alanyl-aspartic acid analog inhibits the reaction [the compound affects regulation of mitochondrial membrane potential], in Neurons, Cell Line, Tumor (PMID 18056701)
- Cycloheximide inhibits the reaction [the compound affects regulation of mitochondrial membrane potential], in Neurons, Cell Line, Tumor (PMID 18056701)
- Deferoxamine inhibits the reaction [the compound affects regulation of mitochondrial membrane potential], in A549 Cells, Mitochondria (PMID 37507096)
- ferrostatin-1 inhibits the reaction [the compound affects regulation of mitochondrial membrane potential], in A549 Cells, Mitochondria (PMID 37507096)
- liproxstatin-1 inhibits the reaction [the compound affects regulation of mitochondrial membrane potential], in A549 Cells, Mitochondria (PMID 37507096)
- NFE2L2 protein inhibits the reaction [the compound affects regulation of mitochondrial membrane potential], in A549 Cells, Mitochondria (PMID 37507096)
- oren gedoku to inhibits the reaction [the compound affects regulation of mitochondrial membrane potential], in Neurons, Cell Line, Tumor, Mitochondria (PMID 33383311)
- the compound affects regulation of mitochondrial membrane potential, in Neurons, Cell Line, Tumor (PMID 18056701)
- the compound affects regulation of mitochondrial membrane potential, in A549 Cells (PMID 30144575)
- the compound affects regulation of mitochondrial membrane potential, in A549 Cells, Mitochondria (PMID 33592258, 37507096)
- the compound affects regulation of mitochondrial membrane potential, in Neurons, Cell Line, Tumor, Mitochondria (PMID 33383311)
- PSEN1 protein mutant form affects the reaction [the compound affects regulation of mitochondrial membrane potential], in Embryo, Mammalian, Hippocampus, Neurons, Cells, Cultured, Mitochondrial Membranes (PMID 31467635)
- SB 203580 inhibits the reaction [the compound affects regulation of mitochondrial membrane potential], in A549 Cells, Mitochondria (PMID 33592258)
- the compound affects regulation of RNA splicing, in HEK293 Cells (PMID 27111068)
- [the compound affects regulation of RNA splicing] which affects the splicing of SECISBP2 exon, in HEK293 Cells (PMID 27111068)
- [the compound affects regulation of RNA splicing] which affects the splicing of SMN2 exon, in Brain (PMID 27111068)
- [the compound affects regulation of RNA splicing] which affects the splicing of SMN2 exon, in Heart (PMID 27111068)
- [the compound affects regulation of RNA splicing] which affects the splicing of SMN2 exon, in Kidney (PMID 27111068)
- [the compound affects regulation of RNA splicing] which affects the splicing of SMN2 exon, in Liver (PMID 27111068)
- [the compound affects regulation of RNA splicing] which affects the splicing of SMN2 exon, in Lung (PMID 27111068)
- [the compound affects regulation of RNA splicing] which affects the splicing of SMN2 exon, in Muscle, Skeletal (PMID 27111068)
- [the compound affects regulation of RNA splicing] which affects the splicing of SMN2 exon, in Spinal Cord (PMID 27111068)
- [the compound affects regulation of RNA splicing] which affects the splicing of SMN2 exon, in Gastrointestinal Tract (PMID 27111068)
- [the compound affects regulation of RNA splicing] which affects the splicing of SMN2 exon, in Genitalia, Female (PMID 27111068)
- Cycloheximide inhibits the reaction [the compound results in increased release of cytochrome c from mitochondria], in Neurons, Cell Line, Tumor (PMID 18056701)
- LGK974 inhibits the reaction [the compound results in increased release of cytochrome c from mitochondria], in Neurons, Cell Line, Tumor (PMID 30205152)
- Maneb affects the reaction [the compound results in increased release of cytochrome c from mitochondria], in Neurons, Cell Line, Tumor (PMID 18266926)
- oren gedoku to inhibits the reaction [the compound results in increased release of cytochrome c from mitochondria], in Neurons, Cell Line, Tumor, Mitochondria (PMID 33383311)
- the compound affects the reaction [Maneb results in increased release of cytochrome c from mitochondria], in Neurons, Cell Line, Tumor (PMID 18266926)
- the compound results in increased release of cytochrome c from mitochondria, in Neurons, Cell Line, Tumor (PMID 18056701, 18266926, 30205152)
- the compound results in increased release of cytochrome c from mitochondria, in Neurons, Cell Line, Tumor, Mitochondria (PMID 33383311)
- the compound results in increased release of sequestered calcium ion into cytosol, in Embryonic Structures, Neurons, Cell Line, Transformed (PMID 24060684)
- 2-(2-amino-3-methoxyphenyl)-4H-1-benzopyran-4-one inhibits the reaction [the compound results in increased stress granule assembly], in Bone Marrow, Cell Line, Tumor (PMID 22879928)
- cupric chloride inhibits the reaction [the compound results in increased stress granule assembly], in Bone Marrow, Cell Line, Tumor (PMID 22879928)
- diacetylbis(4-methylthiosemicarbazonato)copper(II) inhibits the reaction [the compound results in increased stress granule assembly], in Bone Marrow, Cell Line, Tumor (PMID 22879928)
- diacetylbis(4-methylthiosemicarbazonato)copper(II) inhibits the reaction [the compound results in increased stress granule assembly], in HeLa Cells (PMID 22879928)
- glyoxalbis(N(4)-methylthiosemicarbazonato)copper(II) inhibits the reaction [the compound results in increased stress granule assembly], in Bone Marrow, Cell Line, Tumor (PMID 22879928)
- the compound results in increased stress granule assembly, in Bone Marrow, Cell Line, Tumor (PMID 22879928)
- the compound results in increased stress granule assembly, in HeLa Cells (PMID 22879928)
- acetovanillone inhibits the reaction [[the compound co-treated with Maneb] results in increased superoxide anion generation], in Dopaminergic Neurons, Cell Line, Tumor (PMID 30797899)
- Ascorbic Acid inhibits the reaction [[the compound affects superoxide anion generation] which results in increased abundance of Superoxides], in A549 Cells (PMID 33592258)
- aspirin eugenol ester inhibits the reaction [[the compound affects superoxide anion generation] which results in increased abundance of Superoxides], in A549 Cells (PMID 33592258)
- diphenyleneiodonium inhibits the reaction [[the compound co-treated with Maneb] results in increased superoxide anion generation], in Dopaminergic Neurons, Cell Line, Tumor (PMID 30797899)
- N-(2-(2-methoxy-6H-dipyrido(2,3-a-3,2-e)pyrrolizin-11-yl)ethyl)-2-furamide inhibits the reaction [the compound results in increased superoxide anion generation], in Astrocytes, Cell Line, Tumor, Mitochondria (PMID 22289031)
- the compound affects superoxide anion generation, in A549 Cells (PMID 33592258)
- [the compound affects superoxide anion generation] which results in increased abundance of Superoxides, in A549 Cells (PMID 33592258)
- [the compound co-treated with Maneb] results in increased superoxide anion generation, in Dopaminergic Neurons, Cell Line, Tumor (PMID 30797899)
- the compound results in increased superoxide anion generation, in Astrocytes, Cell Line, Tumor, Mitochondria (PMID 22289031)
- the compound results in increased superoxide anion generation, in Neurons, Cell Line, Tumor (PMID 19526292)
- the compound results in increased superoxide anion generation, in Foreskin, Fibroblasts, Cell Line (PMID 30243747)
- the compound results in increased superoxide anion generation, in HeLa Cells (PMID 31162603)
- [the compound results in increased superoxide anion generation] which results in increased abundance of Hydrogen Peroxide, in HeLa Cells (PMID 31162603)
- [the compound results in increased superoxide anion generation] which results in increased abundance of Superoxides, in HeLa Cells (PMID 31162603)
- Ascorbic Acid inhibits the reaction [the compound results in decreased superoxide dismutase activity], in A549 Cells (PMID 33592258)
- aspirin eugenol ester inhibits the reaction [the compound results in decreased superoxide dismutase activity], in A549 Cells (PMID 33592258)
- HSPA1L protein inhibits the reaction [the compound results in decreased superoxide dismutase activity], in Dopaminergic Neurons (PMID 24887138)
- the compound results in decreased superoxide dismutase activity, in A549 Cells (PMID 33592258)
- Plant Extracts inhibits the reaction [the compound results in increased superoxide dismutase activity], in Foreskin, Fibroblasts, Cell Line (PMID 30243747)
- the compound results in increased TRAIL death-inducing signaling complex assembly, in Lung, Cell Line, Tumor (PMID 28414160)
- the compound results in increased wound healing, spreading of cells, in A549 Cells (PMID 34364922)
- [cycloartenyl ferulate results in increased xenobiotic transport] which results in increased transport of and results in decreased abundance of the compound, in Kidney Tubules, Proximal, Cell Line, Transformed (PMID 26358524)

Compound: Paraquat (MeSH D010269)
